Regulon: CPAR2_702260 regulon
Organism: Candida parapsilosis CDC317
Source: YEASTRACT+ (part 1 of 3)
Targets: 4559 genes: 0 with DNA binding evidence, 4559 with expression evidence, 0 with both
Sign: positive means that the factor raises the gene's expression
Systematic name: CPAR2_702260

RNA-seq analysis - WT vs TF Deletion (indirect evidence; PMID 25233198). Strain CLIB214. Condition: Grown in SD medium with 50 mM glucose at 37 ºC to and A600 of 1. Transcription factor gene deletion. Genes negatively regulated (1775):
18S-rRNA, 5.8S-rRNA, 5S-rRNA, ADH1, AOX2, APE3, ARG1, ARG5,6, ARO2, BAT21, BCR1, BUD16, CAT8, CEK1, CHA1, COX4, CPA1, CPAR2_100040, CPAR2_100060, CPAR2_100070, CPAR2_100080, CPAR2_100090, CPAR2_100100, PGA4, CPAR2_100160,
CPAR2_100190, CPAR2_100210, CPAR2_100240, CPAR2_100250, CPAR2_100260, CPAR2_100380, CPAR2_100390, CPAR2_100440, CPAR2_100450, HBT4, CPAR2_100580, CPAR2_100600, CPAR2_100650, CPAR2_100660, CPAR2_100680, CPAR2_100750, CPAR2_100770, CPAR2_100780, CPAR2_100800, CPAR2_100830, CPAR2_100840, CPAR2_100880, CPAR2_100890, CPAR2_100940, CPAR2_100950,
CPAR2_100970, CPAR2_101010, CPAR2_101070, CPAR2_101110, CPAR2_101160, CPAR2_101170, CPAR2_101210, CPAR2_101230, CPAR2_101290, CPAR2_101340, CPAR2_101480, CPAR2_101490, CPAR2_101500, CPAR2_101580, CPAR2_101610, CPAR2_101620, CPAR2_101630, CPAR2_101650, CPAR2_101680, CPAR2_101710, CPAR2_101750, CPAR2_101770, CPAR2_101780, CPAR2_101840, CPAR2_101850,
CPAR2_101920, CPAR2_101930, CPAR2_101950, CPAR2_102000, CPAR2_102010, CPAR2_102030, CPAR2_102050, CPAR2_102060, CPAR2_102070, CPAR2_102080, CPAR2_102090, CPAR2_102160, CPAR2_102250, CPAR2_102270, CPAR2_102330, CPAR2_102340, CPAR2_102350, CPAR2_102360, CPAR2_102370, CPAR2_102390, CPAR2_102400, CPAR2_102450, CPAR2_102470, CPAR2_102500, CPAR2_102570,
CPAR2_102600, CPAR2_102630, CPAR2_102660, CPAR2_102700, CPAR2_102720, CPAR2_102740, CPAR2_102770, CPAR2_102780, CPAR2_102810, CPAR2_102830, CPAR2_102860, CPAR2_102880, CPAR2_102930, CPAR2_103000, CPAR2_103010, CPAR2_103040, CPAR2_103080, CPAR2_103090, CPAR2_103110, CPAR2_103120, CPAR2_103140, CPAR2_103240, CPAR2_103250, CPAR2_103280, CPAR2_103310,
CPAR2_103320, CPAR2_103330, CPAR2_103350, CPAR2_103380, CPAR2_103390, CPAR2_103400, CPAR2_103420, CPAR2_103450, CPAR2_103500, CPAR2_103510, CPAR2_103520, CPAR2_103540, CPAR2_103550, CPAR2_103590, CPAR2_103630, CPAR2_103650, HAC1, CPAR2_103750, CPAR2_103770, CPAR2_103810, CPAR2_103850, CPAR2_103890, CPAR2_103990, CPAR2_104010, CPAR2_104030,
CPAR2_104040, CPAR2_104150, CPAR2_104195, CPAR2_104200, CPAR2_104300, CPAR2_104340, CPAR2_104360, CPAR2_104410, CPAR2_104440, CPAR2_104450, CPAR2_104460, CPAR2_104530, CPAR2_104540, CPAR2_104600, CPAR2_104630, CPAR2_104680, CPAR2_104700, CPAR2_104720, CPAR2_104840, CPAR2_104890, CPAR2_104920, CPAR2_104960, CPAR2_104970, CPAR2_105030, CPAR2_105050,
CPAR2_105090, CPAR2_105160, CPAR2_105310, CPAR2_105360, CPAR2_105440, CPAR2_105460, CPAR2_105490, CPAR2_105570, CPAR2_105600, CPAR2_105690, CPAR2_105700, CPAR2_105780, CPAR2_105790, CPAR2_105810, CPAR2_105820, CPAR2_105850, CPAR2_105860, CPAR2_105900, CPAR2_105910, CPAR2_105930, CPAR2_106030, CPAR2_106040, CPAR2_106050, CPAR2_106080, CPAR2_106100,
CPAR2_106110, CPAR2_106120, CPAR2_106250, CPAR2_106280, CPAR2_106290, CPAR2_106300, CPAR2_106310, CPAR2_106380, CPAR2_106390, CPAR2_106450, CPAR2_106510, CPAR2_106540, CPAR2_106580, CPAR2_106740, CPAR2_106780, CPAR2_106790, CPAR2_106800, CPAR2_106830, CPAR2_106900, CPAR2_106920, SSA2, CPAR2_107040, CPAR2_107050, CPAR2_107060, CPAR2_107090,
CPAR2_107140, CPAR2_107150, CPAR2_107160, CPAR2_107170, CPAR2_107180, CPAR2_107240, CPAR2_107250, CPAR2_107260, CPAR2_107290, CPAR2_107350, CPAR2_107530, CPAR2_107540, CPAR2_107550, CPAR2_107580, CPAR2_107590, CPAR2_107600, CPAR2_107630, CPAR2_107670, CPAR2_107690, CPAR2_107700, CPAR2_107730, CPAR2_107760, CPAR2_107800, CPAR2_107820, CPAR2_107870,
CPAR2_107900, CPAR2_107910, CPAR2_107940, CPAR2_107950, CPAR2_107960, CPAR2_107990, CPAR2_108080, CPAR2_108130, CPAR2_108140, CPAR2_108220, CPAR2_108230, CPAR2_108320, CPAR2_108330, CPAR2_108360, CPAR2_108380, CPAR2_108440, CPAR2_108460, CPAR2_108470, CPAR2_108530, CPAR2_108550, CPAR2_108670, CPAR2_108690, CPAR2_108700, CPAR2_108720, CPAR2_108770,
CPAR2_108790, CPAR2_109000, CPAR2_109010, CPAR2_109030, CPAR2_109110, CPAR2_109140, CPAR2_109190, CPAR2_109210, CPAR2_109220, CPAR2_109230, CPAR2_109290, CPAR2_109310, CPAR2_109340, CPAR2_109360, CPAR2_109400, CPAR2_109430, CPAR2_109460, CPAR2_109500, CPAR2_109510, CPAR2_109545, CPAR2_109550, CPAR2_109560, CPAR2_109600, CPAR2_109710, CPAR2_109720,
CPAR2_109770, CPAR2_109780, CPAR2_109800, CPAR2_109830, CPAR2_109890, CPAR2_109910, CPAR2_109920, CPAR2_110000, CPAR2_110030, CPAR2_110090, CPAR2_110170, CPAR2_110190, CPAR2_110200, CPAR2_110220, CPAR2_110280, CPAR2_110320, CPAR2_110340, CPAR2_110370, CPAR2_110420, CPAR2_110430, CPAR2_110460, CPAR2_110490, CPAR2_200060, CPAR2_200100, CPAR2_200120,
CPAR2_200130, CPAR2_200140, CPAR2_200160, CPAR2_200290, CPAR2_200300, PGA1, CPAR2_200420, CPAR2_200520, CPAR2_200560, CPAR2_200580, CPAR2_200590, CPAR2_200610, CPAR2_200620, CPAR2_200800, CPAR2_200840, CPAR2_200850, CPAR2_200860, CPAR2_200870, CPAR2_200890, CPAR2_200900, CPAR2_200930, CPAR2_201010, CPAR2_201020, CPAR2_201060, CPAR2_201080,
CPAR2_201100, CPAR2_201160, CPAR2_201170, CPAR2_201180, CPAR2_201190, CPAR2_201210, CPAR2_201230, CPAR2_201250, CPAR2_201280, CPAR2_201290, CPAR2_201410, CPAR2_201430, CPAR2_201470, CPAR2_201510, CPAR2_201550, CPAR2_201610, CPAR2_201620, CPAR2_201690, CPAR2_201820, CPAR2_201840, CPAR2_201850, CPAR2_201860, CPAR2_201870, CPAR2_201920, CPAR2_201930,
CPAR2_201940, CPAR2_201950, CPAR2_201980, CPAR2_201990, CPAR2_202000, CPAR2_202020, CPAR2_202110, CPAR2_202140, CPAR2_202160, CPAR2_202190, CPAR2_202360, CPAR2_202430, CPAR2_202440, CPAR2_202470, CPAR2_202510, CPAR2_202550, CPAR2_202600, CPAR2_202610, CPAR2_202620, CPAR2_202650, CPAR2_202670, CGA1, CPAR2_202710, CPAR2_202760, CPAR2_202820,
CPAR2_202900, CPAR2_202920, CPAR2_202990, CPAR2_203000, CPAR2_203070, CPAR2_203090, CPAR2_203100, CPAR2_203120, CPAR2_203140, CPAR2_203190, CPAR2_203240, CPAR2_203260, CPAR2_203280, CPAR2_203290, CPAR2_203350, CPAR2_203420, CPAR2_203440, CPAR2_203450, CPAR2_203470, CPAR2_203480, CPAR2_203490, CPAR2_203500, GND1, CPAR2_203530, CPAR2_203600,
CPAR2_203730, CPAR2_203740, CPAR2_203760, CPAR2_203800, CPAR2_203820, CPAR2_203880, CPAR2_203890, CPAR2_203910, CPAR2_203990, CPAR2_204020, CPAR2_204030, CPAR2_204060, CPAR2_204090, CPAR2_204100, CPAR2_204120, CPAR2_204130, CPAR2_204180, CPAR2_204190, CPAR2_204280, CPAR2_204290, CPAR2_204300, CPAR2_204330, CPAR2_204370, CPAR2_204380, CPAR2_204400,
CPAR2_204420, CPAR2_204470, CPAR2_204510, CPAR2_204560, CPAR2_204580, CPAR2_204610, CPAR2_204630, CPAR2_204640, CPAR2_204720, CPAR2_204730, CPAR2_204750, CPAR2_204770, CPAR2_204900, CPAR2_204970, CPAR2_205000, CPAR2_205010, CPAR2_205020, CPAR2_205040, CPAR2_205050, CPAR2_205060, CPAR2_205070, CPAR2_205100, CPAR2_205110, CPAR2_205120, CPAR2_205210,
CPAR2_205260, CPAR2_205300, CPAR2_205340, CPAR2_205370, CPAR2_205440, CPAR2_205470, CPAR2_205570, CPAR2_205590, CPAR2_205600, CPAR2_205630, CPAR2_205680, CPAR2_205690, CPAR2_205720, CPAR2_205730, CPAR2_205740, CPAR2_205790, CPAR2_205840, CPAR2_205860, CPAR2_205870, CPAR2_205875, CPAR2_205950, CPAR2_206000, CPAR2_206020, CPAR2_206070, CPAR2_206130,
CPAR2_206140, CPAR2_206150, CPAR2_206180, CPAR2_206290, CPAR2_206330, CPAR2_206360, CPAR2_206370, CPAR2_206440, CPAR2_206480, CPAR2_206530, CPAR2_206580, CPAR2_206600, CPAR2_206620, CPAR2_206630, CPAR2_206680, CPAR2_206690, CPAR2_206750, CPAR2_206890, CPAR2_206910, CPAR2_206920, CPAR2_206930, CPAR2_206960, CPAR2_206980, CPAR2_207020, CPAR2_207050,
CPAR2_207070, CPAR2_207160, CPAR2_207170, CPAR2_207230, CPAR2_207300, CPAR2_207350, CPAR2_207380, CPAR2_207410, CPAR2_207520, CPAR2_207530, CPAR2_207540, CPAR2_207550, CPAR2_207590, CPAR2_207790, CPAR2_207820, CPAR2_207830, CPAR2_207840, CPAR2_207850, CPAR2_207860, CPAR2_207870, CPAR2_207880, CPAR2_207890, CPAR2_207960, CPAR2_208000, CPAR2_208010,
CPAR2_208020, CPAR2_208030, CPAR2_208050, CPAR2_208070, CPAR2_208100, CPAR2_208250, CPAR2_208290, CPAR2_208310, CPAR2_208330, CPAR2_208360, CPAR2_208370, CPAR2_208380, CPAR2_208390, CPAR2_208450, CPAR2_208470, CPAR2_208480, CPAR2_208490, CPAR2_208520, CPAR2_208530, CPAR2_208570, CPAR2_208580, CPAR2_208590, CPAR2_208660, CPAR2_208680, CPAR2_208850,
CPAR2_208880, CPAR2_209010, CPAR2_209030, CPAR2_209040, CPAR2_209090, CPAR2_209120, CPAR2_209180, CPAR2_209200, CPAR2_209220, CPAR2_209250, CPAR2_209290, CPAR2_209300, CPAR2_209330, CPAR2_209360, CPAR2_209430, CPAR2_209460, CPAR2_209470, CPAR2_209520, CPAR2_209540, CPAR2_209550, CPAR2_209580, CPAR2_209650, CPAR2_209670, CPAR2_209720, CPAR2_209740,
CPAR2_209770, CPAR2_209790, CPAR2_209840, CPAR2_209870, CPAR2_209880, CPAR2_209920, CPAR2_209930, CPAR2_209980, CPAR2_209990, CPAR2_210000, CPAR2_210030, CPAR2_210050, CPAR2_210060, CPAR2_210080, CPAR2_210100, CPAR2_210130, CPAR2_210140, CPAR2_210240, CPAR2_210310, CPAR2_210340, CPAR2_210345, CPAR2_210350, CPAR2_210370, CPAR2_210380, CPAR2_210390,
CPAR2_210400, CPAR2_210410, CPAR2_210450, CPAR2_210480, CPAR2_210500, CPAR2_210510, CPAR2_210570, CPAR2_210610, CPAR2_210630, CPAR2_210670, CPAR2_210730, CPAR2_210750, CPAR2_210760, CPAR2_210770, CPAR2_210780, CPAR2_210940, CPAR2_210970, CPAR2_210980, CPAR2_211010, CPAR2_211030, CPAR2_211040, CPAR2_211100, CPAR2_211140, CPAR2_211220, CPAR2_211240,
CPAR2_211290, CPAR2_211300, CPAR2_211360, CPAR2_211410, CPAR2_211450, CPAR2_211470, CPAR2_211490, CPAR2_211520, CPAR2_211550, CPAR2_211560, CPAR2_211590, CPAR2_211620, CPAR2_211640, CPAR2_211700, CPAR2_211760, CPAR2_211770, CPAR2_211780, CPAR2_211820, CPAR2_211850, CPAR2_211900, CPAR2_212020, CPAR2_212030, CPAR2_212050, CPAR2_212070, CPAR2_212100,
CPAR2_212110, CPAR2_212120, CPAR2_212140, CPAR2_212170, CPAR2_212240, CPAR2_212360, CPAR2_212380, CPAR2_212390, CPAR2_212400, CPAR2_212440, CPAR2_212450, CPAR2_212500, CPAR2_212520, CPAR2_212540, CPAR2_212550, CPAR2_212610, CPAR2_212630, CPAR2_212690, CPAR2_212700, CPAR2_212730, CPAR2_212740, CPAR2_212760, CPAR2_212860, CPAR2_212870, CPAR2_212880,
CPAR2_212930, CPAR2_212960, CPAR2_212980, CPAR2_213040, CPAR2_213050, CPAR2_213060, CPAR2_213070, SOD4, CPAR2_213130, CPAR2_213170, CPAR2_213180, CPAR2_213200, CPAR2_213210, CPAR2_213220, CPAR2_213250, CPAR2_213260, CPAR2_213290, CPAR2_213330, CPAR2_213360, CPAR2_213380, CPAR2_213400, CPAR2_213430, CPAR2_213480, CPAR2_213490, CPAR2_213510,
CPAR2_213530, CPAR2_213550, CPAR2_213630, CPAR2_213670, CPAR2_213720, CPAR2_213730, CPAR2_213760, CPAR2_213780, CPAR2_213850, CPAR2_213860, CPAR2_213920, CPAR2_213960, CPAR2_213970, CPAR2_214000, CPAR2_214020, CPAR2_214100, CPAR2_214110, CPAR2_214120, CPAR2_214130, CPAR2_214140, CPAR2_214150, CPAR2_214160, CPAR2_300030, CPAR2_300070, CPAR2_300080,
CPAR2_300100, CSA1, CPAR2_300130, CPAR2_300140, CPAR2_300160, CPAR2_300190, CPAR2_300230, CPAR2_300260, CPAR2_300350, CPAR2_300410, CPAR2_300510, CPAR2_300530, CPAR2_300550, CPAR2_300570, CPAR2_300580, CPAR2_300590, CPAR2_300610, CPAR2_300620, CPAR2_300630, CPAR2_300640, CPAR2_300650, CPAR2_300720, CPAR2_300740, CPAR2_300760, CPAR2_300780,
CPAR2_300800, CPAR2_300960, CPAR2_300980, CPAR2_301010, CPAR2_301020, CPAR2_301140, CPAR2_301150, CPAR2_301190, CPAR2_301240, CPAR2_301260, CPAR2_301270, CPAR2_301280, CPAR2_301290, CPAR2_301320, CPAR2_301330, CPAR2_301380, CPAR2_301420, CPAR2_301430, CPAR2_301440, CPAR2_301500, CPAR2_301510, SSR1, CPAR2_301600, CPAR2_301610, CPAR2_301620,
CPAR2_301630, CPAR2_301640, CPAR2_301660, CPAR2_301720, CPAR2_301840, CPAR2_301960, CPAR2_301970, CPAR2_301980, CPAR2_302000, CPAR2_302030, CPAR2_302040, CPAR2_302070, CPAR2_302090, CPAR2_302100, CPAR2_302120, CPAR2_302150, CPAR2_302220, CPAR2_302250, CPAR2_302280, CPAR2_302330, CPAR2_302460, CPAR2_302480, CPAR2_302510, CPAR2_302530, CPAR2_302590,
CPAR2_302620, CPAR2_302670, CPAR2_302710, CPAR2_302840, CPAR2_302880, CPAR2_302890, CPAR2_302940, CPAR2_302960, CPAR2_302970, CPAR2_302990, CPAR2_303000, CPAR2_303010, CPAR2_303050, CPAR2_303060, CPAR2_303070, CPAR2_303110, CPAR2_303120, CPAR2_303130, CPAR2_303160, CPAR2_303180, CPAR2_303280, CPAR2_303300, CPAR2_303310, CPAR2_303320, CPAR2_303330,
CPAR2_303340, CPAR2_303350, CPAR2_303410, CPAR2_303450, CPAR2_303530, CPAR2_303540, CPAR2_303610, CPAR2_303640, CPAR2_303650, CPAR2_303720, CPAR2_303750, CPAR2_303800, CPAR2_303830, CPAR2_303840, CPAR2_303850, CPAR2_303900, CPAR2_303910, CPAR2_303960, CPAR2_303970, CPAR2_304060, CPAR2_304070, CPAR2_304080, CPAR2_304090, CPAR2_304100, CPAR2_304110,
CPAR2_304120, CPAR2_304190, CPAR2_304220, CPAR2_304230, CPAR2_304260, CPAR2_304350, CPAR2_304360, CDR1B, CPAR2_400070, CPAR2_400080, CPAR2_400090, CPAR2_400095, CPAR2_400100, CPAR2_400180, CPAR2_400190, CPAR2_400290, CPAR2_400300, CPAR2_400310, CPAR2_400410, CPAR2_400430, CPAR2_400450, CPAR2_400460, CPAR2_400550, CPAR2_400590, CPAR2_400600,
CPAR2_400650, CPAR2_400670, CPAR2_400730, CPAR2_400840, CRH11, CPAR2_400870, CPAR2_400880, CPAR2_400890, CPAR2_400930, CPAR2_400960, CPAR2_400970, CPAR2_401030, CPAR2_401090, CPAR2_401100, CPAR2_401170, CPAR2_401220, CPAR2_401260, CPAR2_401270, CPAR2_401370, CPAR2_401420, CPAR2_401430, CPAR2_401510, CPAR2_401530, CPAR2_401630, CPAR2_401640,
CPAR2_401670, CPAR2_401680, CPAR2_401710, CPAR2_401720, CPAR2_401730, CPAR2_401740, CPAR2_401760, CPAR2_401920, CPAR2_401930, CPAR2_402020, CPAR2_402060, CPAR2_402070, CPAR2_402080, CPAR2_402100, CPAR2_402110, CPAR2_402120, CPAR2_402160, CPAR2_402210, CPAR2_402240, CPAR2_402280, CPAR2_402360, CPAR2_402440, CPAR2_402530, CPAR2_402550, CPAR2_402560,
CPAR2_402630, CPAR2_402650, CPAR2_402710, CPAR2_402740, CPAR2_402780, CPAR2_402830, CPAR2_402890, CPAR2_402900, RBT51, CPAR2_402920, CPAR2_402940, CPAR2_402960, CPAR2_402990, CPAR2_403160, CPAR2_403190, CPAR2_403240, CPAR2_403260, CPAR2_403280, CPAR2_403310, CPAR2_403340, CPAR2_403360, CPAR2_403380, CPAR2_403390, CPAR2_403410, CPAR2_403430,
CPAR2_403440, CPAR2_403450, CPAR2_403470, CPAR2_403480, HWP1, CPAR2_403530, CPAR2_403560, CPAR2_403580, CPAR2_403690, CPAR2_403750, CPAR2_403770, CPAR2_403780, CPAR2_403790, CPAR2_403840, CPAR2_403860, CPAR2_403880, CPAR2_403890, CPAR2_403900, CPAR2_403910, CPAR2_403970, CPAR2_404090, CPAR2_404190, CPAR2_404200, CPAR2_404240, CPAR2_404260,
CPAR2_404280, CPAR2_404290, CPAR2_404360, CPAR2_404380, CPAR2_404400, CPAR2_404420, CPAR2_404530, CPAR2_404650, CPAR2_404700, ALS11, CPAR2_404830, CPAR2_404840, CPAR2_404940, CPAR2_404950, CPAR2_405020, CPAR2_405030, CPAR2_405040, CPAR2_405060, CPAR2_405090, CPAR2_405140, CPAR2_405150, CPAR2_405170, CPAR2_405180, CPAR2_405260, CPAR2_405280,
CPAR2_405340, CPAR2_405400, CPAR2_405410, CPAR2_405480, NCE102, CPAR2_405530, CPAR2_405560, CPAR2_405590, CPAR2_405720, CPAR2_405780, CPAR2_405820, CPAR2_405840, CPAR2_405910, CPAR2_405920, CPAR2_405960, CPAR2_406020, CPAR2_406070, CPAR2_406100, CPAR2_406120, CPAR2_406190, CPAR2_406210, CPAR2_406220, CPAR2_406310, CPAR2_406390, CPAR2_406460,
CPAR2_406470, CPAR2_406510, CPAR2_406530, CPAR2_406560, CPAR2_406570, CPAR2_406580, CPAR2_406620, CPAR2_406770, CPAR2_406810, CPAR2_406830, CPAR2_406910, CPAR2_406920, CPAR2_406960, CPAR2_406970, CPAR2_407040, CPAR2_407070, CPAR2_407090, CPAR2_407110, CPAR2_407130, CPAR2_407140, CPAR2_407150, CPAR2_407160, CPAR2_407180, CPAR2_407260, CPAR2_407290,
CPAR2_407300, CPAR2_407370, CPAR2_407390, CPAR2_407400, CPAR2_407480, CPAR2_407540, CPAR2_407620, CPAR2_407680, CPAR2_407710, CPAR2_407740, CPAR2_407770, CPAR2_407780, CPAR2_407800, CPAR2_407810, CPAR2_407870, CPAR2_407900, CPAR2_407910, CPAR2_407920, CPAR2_407930, CPAR2_407950, CPAR2_500020, CPAR2_500070, CPAR2_500130, CPAR2_500150, CPAR2_500190,
CPAR2_500210, CPAR2_500230, CPAR2_500290, CPAR2_500310, CPAR2_500320, CPAR2_500330, CPAR2_500380, CPAR2_500400, CPAR2_500470, CPAR2_500530, CPAR2_500550, CPAR2_500560, CPAR2_500570, CPAR2_500610, CPAR2_500650, CPAR2_500680, CPAR2_500680.1, CPAR2_500720, CPAR2_500730, CPAR2_500760, CPAR2_500780, CPAR2_500870, CPAR2_500890, CPAR2_500900, SAP10,
CPAR2_500960, CPAR2_501000, CPAR2_501030, CPAR2_501080, CPAR2_501130, CPAR2_501200, CPAR2_501230, CPAR2_501240, CPAR2_501260, CPAR2_501270, CPAR2_501300, CPAR2_501320, CPAR2_501370, CPAR2_501415, CPAR2_501440, CPAR2_501500, CPAR2_501510, CPAR2_501590, CPAR2_501610, CPAR2_501620, CPAR2_501640, CPAR2_501690, CPAR2_501750, CPAR2_501820, CPAR2_501830,
CPAR2_501850, CPAR2_501860, CPAR2_501890, CPAR2_501940, CPAR2_501950, CPAR2_501960, CPAR2_501970, CPAR2_502070, CPAR2_502080, CPAR2_502150, CPAR2_502180, CPAR2_502250, CPAR2_502270, CPAR2_502290, CPAR2_502310, CPAR2_502430, CPAR2_502440, CPAR2_502520, CPAR2_502530, CPAR2_502540, CPAR2_502620, CPAR2_502630, CPAR2_502660, CPAR2_502690, CPAR2_502700,
CPAR2_502740, CPAR2_502750, CPAR2_502810, CPAR2_502830, CPAR2_502840, CPAR2_502860, CPAR2_502870, CPAR2_502910, CPAR2_502940, CPAR2_502990, CPAR2_503010, CPAR2_503110, CPAR2_503120, CPAR2_503140, UTR2, CPAR2_503220, CPAR2_503300, CPAR2_503320, CPAR2_503350, CPAR2_503360, CPAR2_503410, CPAR2_503420, CPAR2_503440, CPAR2_503495, CPAR2_503510,
CPAR2_503560, CPAR2_503700, CPAR2_503760, CPAR2_503820, CPAR2_503830, CPAR2_503860, CPAR2_503930, CPAR2_503940, CPAR2_503970, CPAR2_504020, CPAR2_504040, CPAR2_504070, CPAR2_504100, CPAR2_504110, CPAR2_504120, CPAR2_504140, CPAR2_600020, CPAR2_600050, CPAR2_600100, CPAR2_600120, CPAR2_600170, CPAR2_600180, CPAR2_600210, CPAR2_600240, CPAR2_600250,
CPAR2_600260, CPAR2_600320, CPAR2_600330, CPAR2_600340, CPAR2_600370, CPAR2_600400, CPAR2_600470, CPAR2_600480, CPAR2_600490, CPAR2_600510, CPAR2_600540, CPAR2_600580, CPAR2_600600, CPAR2_600660, CPAR2_600740, CPAR2_600760, CPAR2_600800, CPAR2_600880, CPAR2_600900, CPAR2_600930, CPAR2_600940, CPAR2_601000, CPAR2_601010, CPAR2_601040, CPAR2_601130,
CPAR2_601160, CPAR2_601170, CPAR2_601180, CPAR2_601190, CPAR2_601220, CPAR2_601230, CPAR2_601260, CPAR2_601400, CPAR2_601420, CPAR2_601430, CPAR2_601490, CPAR2_601520, CPAR2_601530, CPAR2_601540, CPAR2_601550, CPAR2_601610, CPAR2_601620, CPAR2_601630, CPAR2_601790, CPAR2_601820, CPAR2_601910, CPAR2_601920, CPAR2_602000, CPAR2_602010, CPAR2_602040,
CPAR2_602060, CPAR2_602120, CPAR2_602135, CPAR2_602180, CPAR2_602210, CPAR2_602270, CPAR2_602280, CPAR2_602290, CPAR2_602300, CPAR2_602330, CPAR2_602410, CPAR2_602420, CPAR2_602440, CPAR2_602480, CPAR2_602510, CPAR2_602540, CPAR2_602560, CPAR2_602620, CPAR2_602650, CPAR2_602680, CPAR2_602730, CPAR2_602760, CPAR2_602780, CPAR2_602880, CPAR2_602900,
CPAR2_602960, CPAR2_602990, CPAR2_603020, CPAR2_603040, CPAR2_603100, CPAR2_603190, CPAR2_603330, CPAR2_603375, CPAR2_603380, CPAR2_603400, CPAR2_603430, CPAR2_603440, CPAR2_603450, CPAR2_603500, CPAR2_603540, CPAR2_603560, CPAR2_603590, CPAR2_603720, CPAR2_700020, CPAR2_700050, CPAR2_700070, CPAR2_700150, CPAR2_700170, CPAR2_700180, CPAR2_700190,
CPAR2_700210, CPAR2_700220, CPAR2_700240, CPAR2_700250, CPAR2_700310, CPAR2_700360, CPAR2_700370, CPAR2_700380, CPAR2_700390, CPAR2_700420, CPAR2_700430, CPAR2_700450, CPAR2_700480, CPAR2_700490, CPAR2_700500, CPAR2_700550, CPAR2_700590, CPAR2_700600, CPAR2_700630, CPAR2_700780, CPAR2_700810, CPAR2_700850, CPAR2_700900, CPAR2_700930, CPAR2_700950,
CPAR2_700960, CPAR2_701000, CPAR2_701070, CPAR2_701120, CPAR2_701130, CPAR2_701190, CPAR2_701200, CPAR2_701280, CPAR2_701290, CPAR2_701320, CPAR2_701330, CPAR2_701350, CPAR2_701370, CPAR2_701420, CPAR2_701490, CPAR2_701520, CPAR2_701540, CPAR2_701710, CPAR2_701800, CPAR2_701910, CPAR2_701960, CPAR2_702000, CPAR2_702010, CPAR2_702100, CPAR2_702110,
CPAR2_702120, CPAR2_702150, CPAR2_702160, CPAR2_702170, CPAR2_702180, CPAR2_702190, CPAR2_702210, CPAR2_702220, CPAR2_702230, CPAR2_702260, CPAR2_702280, CPAR2_702320, CPAR2_702420, CPAR2_702500, CPAR2_702530, CPAR2_702580, CPAR2_702600, CPAR2_702610, CPAR2_702620, CPAR2_702640, CPAR2_702680, CPAR2_702690, CPAR2_702710, CPAR2_702820, CPAR2_702970,
CPAR2_703010, CPAR2_703020, CPAR2_703040, CPAR2_703050, CPAR2_703070, CPAR2_703150, CPAR2_703160, CPAR2_703220, CPAR2_703250, CPAR2_703260, CPAR2_703350, CPAR2_703390, CPAR2_703430, CPAR2_703440, CPAR2_703480, CPAR2_703500, CPAR2_703520, CPAR2_703530, CPAR2_703540, CPAR2_703640, CPAR2_703650, CPAR2_703680, CPAR2_703740, CPAR2_703770, CPAR2_703780,
CPAR2_703790, CPAR2_703850, CPAR2_703860, CPAR2_703880, CPAR2_703910, CPAR2_703930, CPAR2_703940, CPAR2_703970, CPAR2_703980, CPAR2_704050, CPAR2_704060, CPAR2_704080, CPAR2_704090, CPAR2_704120, CPAR2_704130, CPAR2_704160, CPAR2_704200, CPAR2_704230, CPAR2_704250, CPAR2_704260, CPAR2_800030, REP1, CPAR2_800090, CPAR2_800150, CPAR2_800160,
CPAR2_800270, CPAR2_800310, CPAR2_800330, CPAR2_800370, CPAR2_800380, CPAR2_800390, CPAR2_800400, CPAR2_800530, CPAR2_800590, CPAR2_800620, CPAR2_800650, CPAR2_800760, CPAR2_800770, CPAR2_800780, CPAR2_800840, CPAR2_800910, CPAR2_800920, CPAR2_800940, CPAR2_800950, CPAR2_800980, CPAR2_801120, CPAR2_801140, CPAR2_801150, CPAR2_801210, CPAR2_801220,
CPAR2_801240, CPAR2_801310, CPAR2_801350, CPAR2_801360, CPAR2_801430, CPAR2_801450, CPAR2_801520, CPAR2_801590, CPAR2_801610, CPAR2_801630, CPAR2_801680, CPAR2_801770, CPAR2_801780, CPAR2_801800, CPAR2_801840, CPAR2_801920, CPAR2_801940, CPAR2_802040, CPAR2_802110, CPAR2_802120, CPAR2_802150, CPAR2_802160, CPAR2_802220, CPAR2_802240, CPAR2_802250,
CPAR2_802260, CPAR2_802270, CPAR2_802320, CPAR2_802340, CPAR2_802350, CPAR2_802380, CPAR2_802440, CPAR2_802520, CPAR2_802600, CPAR2_802680, CPAR2_802740, CPAR2_802770, CPAR2_802850, CPAR2_802890, CPAR2_802920, CPAR2_802970, CPAR2_802980, CPAR2_803030, CPAR2_803040, CPAR2_803120, CPAR2_803170, CPAR2_803180, CPAR2_803190, CPAR2_803200, CPAR2_803240,
CPAR2_803245, CPAR2_803250, CPAR2_803290, CPAR2_803370, CPAR2_803440, CPAR2_803450, CPAR2_803460, CPAR2_803530, CPAR2_803570, CPAR2_803590, CPAR2_803610, CPAR2_803630, CPAR2_803810, CPAR2_803910, CPAR2_803920, CPAR2_803930, CPAR2_803980, CPAR2_804070, CPAR2_804100, CPAR2_804110, CPAR2_804130, CPAR2_804190, CPAR2_804270, CPAR2_804320, CPAR2_804360,
CPAR2_804460, CPAR2_804470, CPAR2_804500, CPAR2_804530, CPAR2_804550, CPAR2_804560, CPAR2_804590, CPAR2_804620, CPAR2_804730, CPAR2_804750, CPAR2_804760, CPAR2_804780, CPAR2_804790, CPAR2_804800, CPAR2_804830, CPAR2_804840, CPAR2_804850, CPAR2_804860, CPAR2_804930, CPAR2_804970, CPAR2_805010, CPAR2_805020, CPAR2_805060, CPAR2_805120, CPAR2_805130,
CPAR2_805140, CPAR2_805150, CPAR2_805170, CPAR2_805190, CPAR2_805210, CPAR2_805220, CPAR2_805250, CPAR2_805330, CPAR2_805380, CPAR2_805430, CPAR2_805500, CPAR2_805530, CPAR2_805570, CPAR2_805590, CPAR2_805600, CPAR2_805610, CPAR2_805620, CPAR2_805630, CPAR2_805650, CPAR2_805660, CPAR2_805680, CPAR2_805740, CPAR2_805800, CPAR2_805810, CPAR2_805860,
CPAR2_805910, CPAR2_805920, CPAR2_805930, CPAR2_805950, CPAR2_805970, CPAR2_805990, CPAR2_806070, CPAR2_806140, CPAR2_806150, CPAR2_806220, CPAR2_806300, CPAR2_806310, CPAR2_806320, CPAR2_806330, CPAR2_806350, CPAR2_806360, CPAR2_806370, CPAR2_806380, CPAR2_806450, CPAR2_806460, PIR1, CPAR2_806500, CPAR2_806520, CPAR2_806530, CPAR2_806620,
CPAR2_806680, CPAR2_806730, CPAR2_806750, CPAR2_806760, CPAR2_806780, CPAR2_806810, CPAR2_806840, CPAR2_806860, CPAR2_806870, CPAR2_806880, CPAR2_806890, CPAR2_806910, CPAR2_806960, CPAR2_807010, CPAR2_807020, CPAR2_807110, CPAR2_807170, CPAR2_807220, CPAR2_807380, CPAR2_807390, CPAR2_807510, CPAR2_807530, CPAR2_807540, CPAR2_807580, CPAR2_807590,
CPAR2_807600, CPAR2_807610, CPAR2_807630, CPAR2_807640, CPAR2_807650, CPAR2_807690, CPAR2_807700, CPAR2_807710, CPAR2_807800, CPAR2_807810, CPAR2_807820, CPAR2_807830, CPAR2_807840, CPAR2_807870, CPAR2_807890, CPAR2_807920, CPAR2_807940, CPAR2_807960, CPAR2_807980, CPAR2_807990, CPAR2_808020, CPAR2_808030, CPAR2_808090, CPAR2_808100, CPAR2_808130,
CPAR2_808180, CPAR2_808190, CPAR2_808240, CPAR2_808250, CPAR2_808260, CPAR2_808270, CPAR2_808280, CPAR2_808390, CPAR2_808440, CPAR2_808480, CPAR2_808490, CPAR2_808500, CPAR2_808530, CPAR2_808600, CPAR2_808620, CPAR2_808630, CPAR2_808670, CPAR2_808700, CPAR2_808740, CPAR2_808800, CPAR2_808820, CPAR2_808840, CPAR2_808870, CPAR2_808900, CPAR2_808940,
CPAR2_808980, CPAR2_808990, CPAR2_809000, CPAR2_809010, CPAR2_809040, CPR-C1, CYC1, CapafMp01, CapafMp06, CapafMp06.1, CapafMp06.2, CapafMr01, CapafMr02, ECM42, EFG1, ERG11, FET3, FRP1, FTR1, FUN31, GAD1, GCF1, GCV2, GDH3, GLC7,
GLK1, HGC1, HIS1, HIS3, HIS7, HSP60, ILV2, ILV6, KGD1, KRE1, LEU42, LYS1, MBF1, MDJ1, MDR1, MES1, MGE1, MGM101, MLS1, MRPL4, MTP1, NAR1, NUC1, OLE1, OYE32,
PCL5, PDA1, PDC11, PGA30, PTR2, REI1, RHD3, SADH, SAPP1, SFC1, SMF12, SOU2, STP4, TPO3, UPC2, WSC1, YHM2, ZWF1, tS(AGA)1, tV(AAC)1, tV(AAC)3, tW(CCA)2, tY(GUA)1, ITS1, ITS2

RNA-seq analysis - WT vs TF Deletion (indirect evidence; PMID 25233198). Strain CLIB214. Condition: Grown in SD medium with 50 mM glucose at 37 ºC to and A600 of 1. Transcription factor gene deletion. Genes positively regulated (1837):
ACB1, ACO1, ADH, ALD5, ALS3, ARO3, ASN1, ATP1, BAT22, BUL1, COF1, CPAR2_100150, CPAR2_100170, CPAR2_100280, CPAR2_100320, CPAR2_100330, CPAR2_100350, CPAR2_100360, CPAR2_100400, CPAR2_100420, HBT3, CPAR2_100480, CPAR2_100490, CPAR2_100510, CPAR2_100520,
CPAR2_100530, CPAR2_100550, CPAR2_100560, CPAR2_100590, CPAR2_100700, CPAR2_100730, CPAR2_100850, CPAR2_100900, CPAR2_100910, CPAR2_100980, CPAR2_100990, CPAR2_101000, CPAR2_101020, CPAR2_101030, CPAR2_101040, CPAR2_101050, CPAR2_101080, CPAR2_101190, CPAR2_101200, CPAR2_101250, CPAR2_101260, CPAR2_101310, CPAR2_101360, CPAR2_101400, CPAR2_101410,
CPAR2_101420, CPAR2_101440, CPAR2_101450, CPAR2_101460, CPAR2_101470, CPAR2_101520, CPAR2_101560, CPAR2_101700, CPAR2_101730, CPAR2_101740, CPAR2_101800, CPAR2_101830, CPAR2_101890, CPAR2_101900, CPAR2_101940, CPAR2_101990, CPAR2_102040, CPAR2_102100, CPAR2_102110, CPAR2_102120, CPAR2_102140, CPAR2_102150, CPAR2_102240, CPAR2_102280, CPAR2_102290,
CPAR2_102310, CPAR2_102320, CPAR2_102550, CPAR2_102560, SAP9, CPAR2_102680, CPAR2_102850, CPAR2_102890, CPAR2_102900, CPAR2_102960, CPAR2_102980, CPAR2_103020, CPAR2_103060, CPAR2_103070, CPAR2_103150, CPAR2_103160, CPAR2_103170, CPAR2_103180, CPAR2_103190, CPAR2_103260, CPAR2_103270, CPAR2_103410, CPAR2_103430, CPAR2_103480, CPAR2_103560,
CPAR2_103570, CPAR2_103580, CPAR2_103600, CPAR2_103620, CPAR2_103640, CPAR2_103690, CPAR2_103700, CPAR2_103780, CPAR2_103840, CPAR2_103860, CPAR2_103920, CPAR2_103940, CPAR2_103950, CPAR2_103970, CPAR2_104000, CPAR2_104050, CPAR2_104080, CPAR2_104120, CPAR2_104170, CPAR2_104190, CPAR2_104220, CPAR2_104240, CPAR2_104260, CPAR2_104270, CPAR2_104280,
CPAR2_104330, CPAR2_104370, CPAR2_104390, CPAR2_104420, CPAR2_104480, CPAR2_104490, CPAR2_104550, CPAR2_104580, CPAR2_104590, CPAR2_104750, CPAR2_104820, CPAR2_104850, CPAR2_104860, CPAR2_104870, CPAR2_104880, CPAR2_104900, CPAR2_104980, CPAR2_104990, CPAR2_105000, CPAR2_105010, CPAR2_105020, CPAR2_105040, CPAR2_105060, CPAR2_105070, CPAR2_105080,
CPAR2_105140, CPAR2_105150, CPAR2_105200, CPAR2_105210, CPAR2_105230, CPAR2_105240, CPAR2_105290, CPAR2_105300, CPAR2_105320, CPAR2_105380, CPAR2_105390, CPAR2_105400, CPAR2_105410, CPAR2_105480, CPAR2_105580, CPAR2_105680, CPAR2_105830, CPAR2_105890, CPAR2_105960, CPAR2_105970, CPAR2_105990, CPAR2_106010, CPAR2_106015, CPAR2_106020, CPAR2_106070,
CPAR2_106180, CPAR2_106200, CPAR2_106240, CPAR2_106270, CPAR2_106320, CPAR2_106350, CPAR2_106360, CPAR2_106370, FKS1, CPAR2_106410, CPAR2_106430, CPAR2_106440, CPAR2_106460, CPAR2_106500, CPAR2_106520, CPAR2_106560, CPAR2_106600, CPAR2_106630, CPAR2_106640, CPAR2_106660, CPAR2_106670, CPAR2_106680, CPAR2_106690, CPAR2_106700, CPAR2_106720,
CPAR2_106760, CPAR2_106810, CPAR2_106820, CPAR2_106850, CPAR2_106960, CPAR2_106970, CPAR2_106980, CPAR2_106990, CPAR2_107000, CPAR2_107010, CPAR2_107020, CPAR2_107070, CPAR2_107080, CPAR2_107100, CPAR2_107120, CPAR2_107130, CPAR2_107210, CPAR2_107270, CPAR2_107330, CPAR2_107340, CPAR2_107380, CPAR2_107390, CPAR2_107410, CPAR2_107420, CPAR2_107500,
CPAR2_107510, CPAR2_107560, CPAR2_107610, CPAR2_107680, CPAR2_107720, CPAR2_107740, CPAR2_107750, CPAR2_107770, CPAR2_107780, CPAR2_107790, CPAR2_107810, CPAR2_107850, CPAR2_108020, CPAR2_108030, CPAR2_108050, CPAR2_108060, CPAR2_108070, CPAR2_108100, CPAR2_108120, CPAR2_108200, CPAR2_108210, CPAR2_108300, CPAR2_108340, CPAR2_108350, CPAR2_108410,
CPAR2_108430, CPAR2_108450, CPAR2_108480, CPAR2_108490, CPAR2_108500, CPAR2_108540, CPAR2_108570, CPAR2_108580, CPAR2_108590, CPAR2_108600, CPAR2_108610, CPAR2_108630, CPAR2_108710, CPAR2_108740, CPAR2_108750, CPAR2_108760, CPAR2_108800, CPAR2_108840, CPAR2_108850, CPAR2_108860, CPAR2_108880, CPAR2_108890, CPAR2_108920, CPAR2_108940, CPAR2_108960,
